Organism: Homo sapiens

Complexes listed under this subunit:
- [this subunit] x2 [PDB; PDB:4n6j]
- [this subunit], SIKE1 x2 [PDB; PDB:6akl]

Subunit: STRN3